A lipid-related gene of Rattus norvegicus (LIPID MAPS Proteome Database).

Summary: enzyme involved in the hydrolysis of phospholipids, triglycerides and acyl CoA thioesters [RGD, Feb 2006]
Similarity: Belongs to the AB hydrolase superfamily. Lipase family
KEGG pathways: Acylglycerol degradation; Glycerolipid metabolism; Metabolic pathways
Reactome pathways: Chylomicron-mediated lipid transport; Lipid digestion, mobilization, and transport; Lipoprotein metabolism; Metabolism; Metabolism of lipids and lipoproteins
GO function: triglyceride lipase activity (IEA)
GO process: cholesterol homeostasis (IEA); cholesterol metabolic process (IEA); cholesterol transport (IEA); fatty acid biosynthetic process (IEA); high-density lipoprotein particle remodeling (IEA); low-density lipoprotein particle remodeling (IEA); triglyceride catabolic process (IEA); triglyceride homeostasis (IEA); very-low-density lipoprotein particle remodeling (IEA)
GO component: extracellular space (IEA)
Domains: Alpha/Beta hydrolase fold; Hepatic lipase; Lipase, N-terminal; Lipase/lipooxygenase, PLAT/LH2; Lipoprotein_lipase_LIPH; PLAT/LH2 domain; Triacylglycerol lipase family

Together, these records describe Lipc, lipase, hepatic (Rattus norvegicus).